Candidate Homo sapiens genes, from OCR of the figure and alias matching: GMDS, FUT3, FUT1, FUT4, POFUT4, FUT9, POFUT3, FUT8, FUT2, FUT7, FUT6, FUT5

Caption: Two synthesis pathways of fucosylation. GDP-fucose is either synthesized from GDP-mannose (de novo pathway, left) or L-fucose (salvage pathway, right) before being transported into Golgi/ER through transporters (, ). No permissions were required to use the image.
Paper: The Function of Fucosylation in Progression of Lung Cancer. Liyuan Jia, et al. Front Oncol. 2018;8:565. PMC6296341, Figure 1
Pathway figure: Two synthesis pathways of fucosylation
